Relations of Homo sapiens TMLHE in KEGG, through Pathway Commons
Pathway Commons derived these pairs by rule from the database's reactions. Any PMIDs belong to those reactions, and may not test the pair.

TMLHE catalyses a step that follows the step catalysed by ABAT [PMID 11431483]; AGXT; BCAT2; DLD; DLST; GLUD2; GOT2 [PMID 4052435, 11431483, 15754339, 26902786, 31422819]; IDH1 [PMID 319948, 627563, 894284, 3003502, 4436326, 5114531 and 4 more]; IDH2 [PMID 11969, 319948, 627563, 894284, 3003502, 4436326 and 10 more]; IDH3A [PMID 4336621, 11431483, 14555658, 15754339, 16737955, 17432878 and 3 more]; IDH3B [PMID 4336621, 11431483, 14555658, 15754339, 16737955, 17432878 and 3 more]; IDH3G [PMID 4336621, 11431483, 14555658, 15754339, 16737955, 17432878 and 3 more]; IL4I1; KYAT1 [PMID 627563, 8908429, 10559215, 10756023, 11431483, 11802770]; NIT2; OAT [PMID 1737786, 6819292, 9514741, 11431483, 15754339]; OGDH; OGDHL; P4HA1; P4HA2; P4HA3; PSAT1 [PMID 627563, 11431483, 11802770, 12633500]; TAT.
TMLHE catalyses a step that precedes the step catalysed by ALDH5A1; DHODH; OXCT2; P4HA1; P4HA2; P4HA3; SDHA [PMID 8682198, 11431483, 14249115, 14946179, 15652751, 15754339 and 9 more]; SUCLA2; SUCLG1; SUCLG2.